U69593
Type: chemical
Organism: Homo sapiens
Identifier: CHEBI:73357

Targets:
- U69593 (chemical) up-regulates the activity of OPRK1 by chemical activation. PMID 9686407